Pathway figure: Striatal subregion-specific activation of intracellular signaling mechanisms differentially regulates behavioral control
Paper: Neural substrates of habit. Melissa Malvaez. J Neurosci Res. ;98(6):986-997. PMC7183880, F3

Caption: The extracellular signal-related kinase (ERK) pathway is activated in the dorsal striatum during instrumental learning and may potentially contribute to the transcription necessary for synaptic plasticity. (a,b) The tyrosine receptor kinase B (TrkB), the receptor for brain-derived neurotrophic factor (BDNF), is a potential upstream mechanism of ERK activation in both the dorsomedial striatum (DMS) and dorsolateral striatum (DLS). (a) In the DMS, TrkB activation is necessary for goal-directed behavior, (b) whereas in the DLS TrkB activation contributes to habits. In the DLS, (b) the proton-gated acid-sensing ion channel isoform ASIC1a activates ERK signaling and is necessary for motor learning. It is unknown whether ASIC1a contributes specifically to instrumental habit learning.
